Paper: PMC9076782
Pathway figure: Whole genome sequencing and analysis of fenvalerate degrading bacteria Citrobacter freundii CD-9
